Ortholog: naphthyl-2-hydroxymethylsuccinyl-CoA dehydrogenase BnsC subunit
KEGG ortholog K15573
Symbol: bnsC
EC: 1.1.-.-

Reactions catalysed:
* Naphthyl-2-hydroxymethyl-succinyl CoA <=> Naphthyl-2-oxomethyl-succinyl-CoA + 2 H+ (R06907)

Pathways:
* Naphthalene degradation (map00626)
* Degradation of aromatic compounds (map01220)

Cross-references:
* GO: 0034847

References:
* Selesi D et al. Combined genomic and proteomic approaches identify gene clusters involved in anaerobic 2-methylnaphthalene degradation in the sulfate-reducing enrichment culture N47. J Bacteriol 192:295-306 (2010) doi:10.1128/JB.00874-09
